Pathway figure: Schematic diagram illustrating the molecular mechanism by which lactate promotes granulosa cell autophagy via the HIF-1A/BNIP3/Beclin-1 signaling pathway
Paper: Lactate Promotes Hypoxic Granulosa Cells’ Autophagy by Activating the HIF-1α/BNIP3/Beclin-1 Signaling Axis. Yitong Pan, et al. Genes (Basel). 2025 Jan;16(1). PMC11765430, F7
Candidate Homo sapiens genes, from OCR of the figure and alias matching: BCL2, BNIP3, LDHA

Caption: Schematic diagram illustrating the molecular mechanism by which lactate promotes granulosa cell autophagy via the HIF-1α/BNIP3/Beclin-1 signaling pathway. Under hypoxic conditions, lactate activates the HIF-1α/BNIP3/Beclin-1 pathway, leading to upregulation of BNIP3. BNIP3 promotes granulosa cell autophagy by competitively binding to Bcl-2, thereby increasing the availability of free Beclin-1 to initiate the autophagic process
